# high affinity immunoglobulin epsilon receptor subunit gamma
KEGG ortholog K07983
Symbol: FCER1G

[Pathways]
* Sphingolipid signaling pathway (map04071)
* Phospholipase D signaling pathway (map04072)
* Platelet activation (map04611)
* C-type lectin receptor signaling pathway (map04625)
* Natural killer cell mediated cytotoxicity (map04650)
* Fc epsilon RI signaling pathway (map04664)
* Tuberculosis (map05152)
* Asthma (map05310)

[Functional classification]
* KEGG Orthology (KO) > Brite Hierarchies > Protein families: signaling and cellular processes > Exosome
* Exosome > Exosomal proteins > Exosomal proteins of microglial cells

[Genes in model organisms]
* Homo sapiens (human): FCER1G
* Mus musculus (house mouse): Fcer1g
* Rattus norvegicus (rat): Fcer1g
* Danio rerio (zebrafish): fcer1g, fcer1gl

[Cross-references]
* GO: 0019767 0019863

[References]
* Kuster H et al. Characterization and expression of the gene for the human Fc receptor gamma subunit. Definition of a new gene family. J Biol Chem 265:6448-52 (1990) PMID:2138619
